Regulator: ROX1
Species: Saccharomyces cerevisiae S288C
Database: Saccharomyces Genome Database
Regulator gene: YPR065W, Rox1p

Repressed targets (5):
- FUS1 (YCL027W), Fus1p: Northern assay, cellular response to pheromone
- ATO3 (YDR384C), putative ammonium permease ATO3: Northern assay, cellular response to salt stress
- ZRT1 (YGL255W), high-affinity Zn(2+) transporter ZRT1: Northern assay, cellular response to salt stress
- PHD1 (YKL043W), Phd1p: Northern assay, cellular response to salt stress
- AGA1 (YNR044W), Aga1p: Northern assay, cellular response to pheromone; Northern assay; chromatin immunoprecipitation-qPCR
